A human disease entry

Genes
* (FHCA1) TJP2 (tight junction protein 2)
* (FHCA2) SLC10A1 (solute carrier family 10 member 1)
* (FHCA3) BAAT (bile acid-CoA:amino acid N-acyltransferase)

Pathways
* Bile secretion (hsa04976)
* Tight junction (hsa04530)
* Primary bile acid biosynthesis (hsa00120)
* IGSF CAM signaling (hsa04517)

Networks
* IgSF CAM signaling (nt06546)

The disease described above: Familial hypercholanemia
KEGG disease H01935
Category: Inherited metabolic disorder

Familial hypercholanemia is characterized by elevated serum bile acid concentrations, itching, and fat malabsorption. Mutations in EPHX1, TJP2, and BAAT may disrupt bile acid transport and circulation.

Classification
* Human diseases in ICD-11 classification > 13 Diseases of the digestive system > Diseases of small intestine > DA96  Intestinal malabsorption or protein-losing enteropathy
* Pathway-based classification of diseases > Cellular processes > nt06546  IgSF CAM signaling

Cross-references
* ICD-11: DA96.02
* MeSH: C564336
* OMIM: 607748 619256 619232

References
* Carlton VE et al. Complex inheritance of familial hypercholanemia with associated mutations in TJP2 and BAAT. Nat Genet 34:91-6 (2003) PMID:12704386 [FHCA1 FHCA3]
* Qiu JW et al. Sodium taurocholate cotransporting polypeptide (NTCP) deficiency: Identification of a novel SLC10A1 mutation in two unrelated infants presenting with neonatal indirect hyperbilirubinemia and remarkable hypercholanemia. Oncotarget 8:106598-106607 (2017) PMID:29290974 [FHCA2]
